MNXR138180: reaction in the MetaNetX namespace

Reaction: 2 CO2 (MNXM13) + a reduced  adrenodoxin (MNXM804) = 2 CO (MNXM726637) + Oxidized adrenal ferredoxin (MNXM91675) + 2 H2O (WATER)
Not balanced or not checked.

The same reaction in each source database:
- BiGG CODH3: 2 CO2 CO2 + 2 H+ + Reduced adrenal ferredoxin = 2 H2O H2O + Oxidized adrenal ferredoxin + 2 Carbon monoxide
